2,5-dihydroxybenzaldehyde (Homo sapiens): relations recorded in Recon X
The pairs below are inferred automatically from reactions and complexes. Any citations are for those, not for the pair itself.

2,5-dihydroxybenzaldehyde is produced from 2,5-dihydroxybenzoate [PMID 11569919, 16143537]; hydrogen peroxide [PMID 11569919, 16143537].
2,5-dihydroxybenzaldehyde is used to produce 2,5-dihydroxybenzoate [PMID 11569919, 16143537]; hydrogen peroxide [PMID 11569919, 16143537].